Regulator: BRAF
Type: protein
Organism: Homo sapiens
Identifier: P15056
Protein name: Serine/threonine-protein kinase B-raf

Targets:
1. BRAF up-regulates the activity of ERK1/2 (protein family) (indirect). PMID 21900390
2. BRAF up-regulates Glycolysis (phenotype) (indirect). PMID 27340238
3. BRAF up-regulates the activity of ABL1 by phosphorylation. PMID 28368422
4. BRAF up-regulates the activity of MAP2K1 by phosphorylation at Ser252, Ser218, Ser248, Ser222. PMID 8413257, PMID 8131746
5. BRAF up-regulates MAP2K2 by phosphorylation at Ser222, Ser226. PMID 8668348
6. BRAF up-regulates the quantity of MAPK7 by phosphorylation at Tyr221, Thr219. PMID 29483645
7. BRAF up-regulates the activity of MEK1/2 (protein family) by phosphorylation. PMID 21900390, PMID 8413257, PMID 8131746
8. BRAF up-regulates MEK1/2 (protein family) by phosphorylation. PMID 8668348
9. BRAF up-regulates the activity of PAX3 by phosphorylation at Ser205. PMID 27906130
10. BRAF down-regulates the activity of BRAF by phosphorylation at Ser467, Ser465, Ser614. PMID 31929109, PMID 27345148
11. BRAF destabilizes EEF1A1 by phosphorylation at Ser21, Thr88. PMID 22378069
12. BRAF destabilizes EEF1A2 by phosphorylation at Ser21. PMID 22378069
13. BRAF down-regulates the activity of NIBAN2 by phosphorylation. PMID 33684228
14. BRAF up-regulates the quantity of TGFB1 by relocalization (indirect). PMID 19861538
15. BRAF increases the expression of NFE2L2 by transcriptional regulation (indirect). PMID 29731393
16. BRAF represses the expression of SLC5A5 by transcriptional regulation. PMID 19861538